Stimulation, TLR7/8 leads to Increase, IL-23 from matured dendritic cells
Key event relationship 2017, AOP-Wiki
Upstream event: Stimulation, TLR7/8
Downstream event: Increase, IL-23 from matured dendritic cells

Part of:
- Stimulation of TLR7/8 in dendric cells leading to Psoriatic skin disease (AOP 313)

Description:
Toll-like receptors (TLRs) are members of interleukin-1 (IL-1) receptor/TLR superfamily, as they share the intracellularToll-IL-1 receptor (TIR) domain with the IL-1 receptor.
Toll-like receptor (TLR) 7 and TLR8 is known to mediate the recognition of guanosine- and uridine-rich single-stranded RNA (ssRNA) derived from ssRNA viruses and synthetic antiviral imidazoquinoline components (Akira et al. 2006; Blasius and Beutler. 2010). They also mediate the recognition of self RNA that is released from dead or dying cells.
Human TLR7 (hTLR7) and human TLR8 (hTLR8) contains 1049, 1041 amino acid residues with a calculated molecular weight of 120.9 kDa and 119.8 kDa respectively (Chuang and Ulvitch. 2000).
The full-length hTLR7 protein includes a signal peptide of 26 amino acids (1–26 aa). The mature hTLR7 protein ectodomain, trans-membrane, and TIR domain are composite structure of 27–839, 840–860, and 889–1,036 amino acids, respectively (Gupta et al. 2016).
hTLR7 and hTLR8 form a subfamily of proteins that each contain an extracellular domain of >800 residues and share functional and structural features. TLR8 contains 26 leucine-rich repeats (LRRs), which is the largest number of LRRs among TLRs whose structures have been reported (Tanji et al. 2013).
Monkey TLR7 exists as a monomer in the absence of ligands, and TLR7 dimerization is induced by R848 alone, but not by poly U or guanosine alone, although these two ligands synergistically triggered TLR7 dimerization (Zhang et al. 2016). In contrast, hTLR8 exists as preformed dimer before ligand recognition. TLR8 is activated by R848 alone, or both uridine and ssRNA synergistically (Tanji et al. 2013).
The key residues interacting two TLR7 molecules into dimer confirmation are LYS410, ASN503, SER504, GLY526, ASN527, SER530, THR532, ARG553, and TYR579 (Gupta et al. 2016).
TLR3, TLR7, TLR8, and TLR9 localize to the endoplasmic reticulum and are trafficked to the endosomal compartment where they initiate cellular responses upon their activation by PAMPs and DAMPs (Lai et al. 2017).
TLR7 are exclusively expressed in plasmacytoid DCs (pDCs), which have the capacity to secrete vast amounts of type I IFN rapidly in response to viral infection (Gilliet et al. 2008, Reizis et al. 2011).
TLR8 is expressed in various tissues, with its highest expression in monocytes. Myeloid DCs (mDCs) also express TLR8 in human (Iwasaki and Medzhitov. 2004). Thus, TLR8 ligands can directly activate mDCs via TLR8.
TLR7-mediated signaling in pDC is mediated in a MyD88-dependent fashion, which initiates an IRF7-mediated response, secreting vast amounts of IFN type 1 (Kawai and Akira. 2011).
MyD88-dependent IRF7 activation in pDCs is mediated by activation of IRAK1, TRAF6, TRAF3, and IKKα and is facilitated by IFN-inducible Viperin expressed in the lipid body (Kawai and Akira. 2011).
IRF7, which is constitutively expressed by pDCs, binds MyD88 and forms a multiprotein signaling complex with IRAK4, TRAF6, TRAF3, IRAK1 and IKKα (Kawai and Akira. 2008). In this complex, IRF7 becomes phosphorylated by IRAK1 and/or IKKα, dissociates from the complex and translocates into the nucleus.
The interferons (IFNs) are a primary defense against pathogens because of the strong antiviral activities they induce. Three types of IFNs, types I, II and III, have been classified based on of their genetic, structural, and functional characteristics and their cell-surface receptors (Zhou et al. 2014). IFN-α belongs to the type I IFNs, the largest group which includes IFN-β, IFN-ε, IFN-ω, IFN-κ, IFN-δ, IFN-τ and IFN-ζ.
The IFN-α of type I IFN family in humans is composed of 12 subtypes encoded by 14 nonallelic genes including one pseudogene and two genes that encode the same protein. The various IFN-α subtypes have many common points. For example, all are clustered on chromosome 9 (Diaz et al. 1993). IFN-αs, which are composed of 165 to 166 aa, have 80% amino acid sequence identities (Li et al. 2018).
Upon engagement of ssRNAs in endosomes, TLR8 initiate the MyD88-dependent pathway culminating in synthesis and release of proinflammatory mediators, such as TNF-α via NF-κB activation (Tanji et al. 2015).
A distinct population of human blood DCs that are defined by the selective expression of the 6-sulfo LacNAc residue on the P-selectin glycoprotein ligand 1 membrane molecule was described previously. 6-Sulfo LacNAc DCs (slanDCs) stand out by a marked production of TNF-α, and they were recognized as the major source of IL-12p70 among blood leukocytes when stimulated with CD40 ligand or LPS of gramnegative bacteria (Hänsel et al. 2011).
According to the current concept, these inflammatory DCs are CD1c–, CD11c+ cells locally expressing TNF-α and iNOS. They were also referred to as TNF and inducible nitric oxide synthase–expressing DCs (Tip-DCs) (Lowes et al. 2005) or inflammatory dermal DCs (Zaba et al. 2009). In contrast, resident dermal DCs express CD1c and CD11c and were shown to lack inflammatory markers. The phenotype of slanDCs (CD11c+ and CD1c-) and their local production of IL-23p19, TNF-α, and iNOS identify slanDCs as being a population of inflammatory dermal DCs and so-called Tip-DCs in psoriasis (Hänsel et al. 2011).
Stimulation of blood DCs with self-RNA–LL37 complexes induced a robust TNF-α response (Hänsel et al. 2011). TNF-α affects Tip-DCs in an autocrine and/or paracrine manner (Zaba et al. 2007).
DC activation is known to be enhanced by IFN-α in the presence of TNF-α (Luft et al. 1998).
R848 induces IL-23 production from activated human monocyte-derived DCs (moDCs) by enhanced transcriptional activity (Schwarz et al. 2013).
IL-23 is a heterodimer, sharing a p40 subunit with IL-12 but having a distinct p19 subunit. IL-23 binds to IL-12Rβ1 but not IL-12Rβ2. The receptor for this cytokine is heterodimeric and uses a novel second subunit, IL-23R, which is a member of the hematopoietin receptor family (Lee et al. 2004).

Biological plausibility:
The molecular structure and function of TLR7 and TLR8 are evident based on sufficient scientific findings as mentioned above. The known mechanisms for stimulation of TLR7/8 by each ligand are initiated by the formation of homodimer. TLR7-mediated signaling in pDC is mediated in a MyD88-dependent fashion, which initiates an IRF7, IRAK1, TRAF6, TRAF3, and IKKα-mediated response, secreting vast amounts of IFN type 1 (Kawai and Akira. 2011).
Similarly, upon engagement of ligands in endosomes, TLR8 initiate the MyD88-dependent pathway culminating in synthesis and release of proinflammatory mediators, such as TNF-α via NF-κB activation (Tanji et al. 2015).
DC activation is known to be enhanced by IFN-α in the presence of TNF-α (Luft et al. 1998).
R848 induces IL-23 production from activated human monocyte-derived DCs (moDCs) by enhanced transcriptional activity (Schwarz et al. 2013).
TNF and inducible nitric oxide synthase–expressing DCs also known as Tip-DCs or inflammatory dermal DCs differentiates from moDCs by inflammation (Hänsel et al. 2011).
As mentioned above, stimulation of TLR7 in pDCs, and TLR8 in moDCs and Tip-DCs leads to activation of Tip-DCs, which leads to the overproduction of IL-23 from matured Tip-DCs.

Empirical evidence:
Much experimental data is available that supports the stimulation of TLR7 in pDC induced by TLR7 agonist, which subsequently promote secretion of IFN-α in MyD88-dependent fashion. For example, three populations of cells were evaluated for type I IFN production following imidazoquinoline stimulation: human PBMC, pDC-depleted PBMC, and pDC-enriched cells. Human PBMC produce IFN-α following imiquimod (0.3–30 μM) or resiquimod (0.03–30 μM) treatment. Peak levels of IFN-α were reached with imiquimod and resiquimod at 3 μM. PBMC, depleted of pDC, did not produce detectable levels of IFN-α in response to imiquimod or resiquimod treatment.
The imidazoquinoline-treated pDC-enriched cultures produced 2–20 times more IFN-α than similarly treated PBMC as measured over the entire dose range. Peak levels of Resiquimod- and imiquimod-induced IFN-α production were reached with 0.3 μM and 30 μM, respectively (Gibson et al. 2002).
In addition, pDCs were stimulated with LL37 premixed with total human RNA extracted from U937 cells to confirm that LL37 can interact with self-RNA and convert it into a trigger of IFN-α production. U937-derived self-RNA induced dose-dependent IFN-α production when mixed with LL37, but not when given alone or mixed with the scrambled peptide GL37. Similar to self-DNA (Lande et al., 2007), pDCs activated by self-RNA mixed with LL37 produced high levels of IFN-α, but did not produce TNF-α or IL-6 or undergo maturation as assessed by measuring the expression of costimulatory molecules CD80 and CD86 (Ganguly et al. 2009).
Importantly, self-RNA isolated from a variety of cell types and tissue samples from various types of skin pathologies induced similar levels of IFN-α when mixed with LL37, indicating that cellular- or disease-dependent variations in RNA composition do not play a role in the responses to self-RNA. These data demonstrate that LL37 can convert otherwise nonstimulatory self-RNA into a trigger of pDC activation to produce IFN-α, and thus enable the RNA released during cell death to induce innate immune activation (Ganguly et al. 2009).
IFN-α induced in pDCs by self-RNA–LL37 complexes was inhibited in a dose-dependent manner by bafilomycin, which blocks endosomal acidification and TLR signaling. To specifically inhibit TLR7, we used the short oligonucleotide C661, which selectively blocks TLR7 (Barrat et al. 2005), as shown by the inhibition of IFN-α induction by the synthetic TLR7 agonist R837 but not the TLR9 agonist CpG2006. Pretreatment of pDCs with C661 specifically blocked the IFN-α induction by self-RNA–LL37 complexes, indicating that pDC activation by self-RNA–LL37 complexes occurs through TLR7 (Ganguly et al. 2009).
Self-RNA–LL37 complexes but not self-RNA alone activated mDCs to produce the proinflammatory cytokines TNF-α and IL-6, but not IFN-α (Ganguly et al. 2009). Self-RNA–LL37 complexes also activated mDCs to undergo maturation as shown by the up-regulation of CD80 and CD86 expression (Ganguly et al. 2009) . mDC activation by self-RNA–LL37 complexes was entirely dependent on self-RNA, given that these responses were abrogated by decreasing the amount of self-RNA in the complexes (unpublished data). In contrast to self-RNA–LL37 complexes, self-DNA–LL37 complexes were unable to activate mDCs (Ganguly et al. 2009) . In accordance with these findings, stimulation of mDCs with supernatants of apoptotic cells combined with LL37 induced the secretion of proinflammatory cytokines, and this secretion was entirely dependent on self-RNA because activity was abolished by depletion of self-RNA but not self-DNA (Ganguly et al. 2009).
Compared with stimulation with either supernatant of activated pDCs or self-RNA–LL37 alone, the combination of both significantly enhanced the activation of mDCs to secrete IL-6 and TNF-α and enhanced their differentiation into mature CD83+ DCs (Ganguly et al. 2009). This activity was completely blocked by antibodies against IFN-α, IFN-β and IFN-αβR (Ganguly et al. 2009). Thus, self-RNA–LL37 complexes can trigger mDC activation and maturation, and this process is enhanced by the concomitant activation of pDCs to produce IFN-α.
Self-RNA was also internalized by mDCs when complexed with LL37 but not when given alone. The cytokine production such as TNF-α and IL-6 of mDCs induced by self-RNA–LL37 complexes but not by the TLR4 agonist LPS was completely inhibited by bafilomycin in a dose-dependent manner, demonstrating that mDC activation by self-RNA–LL37 complexes involved endosomal TLR activation. Using 293T cells transfected with TLR8 and TLR3 expression vectors along with a NF-κB luciferase reporter plasmid, it was confirmed that self-RNA–LL37 complexes activated TLR8 but not TLR3. In support of this finding, synthetic short ssRNA sequences that activate TLR8 in human mDCs (Diebold et al. 2004, Heil et al. 2004) also activated mDCs when complexed with LL37 but not when given alone (Ganguly et al. 2009).
Dose-dependent DC maturation was observed with increasing concentrations from 10 IU/ml up to 1000 IU/ml of IFN-α2a or IFN-α8 added to cultures containing GM-CSF, IL-4, and TNF-α. Both of the IFNs had a similar capacity to up-regulate HLA-A, B, C, CD80, and CD86 and to down-regulate CD1a and CD11b expression on the cell population (Luft et al. 1998).
DC cultured in GM-CSF, TNF-α, and IL-4-containing medium until day 14, and type I IFNs were added daily between days 14 and 17. Proportions of positive cells for each markers were analyzed by FACS on day 17 (Luft et al. 1998).
When GM-CSF, TNF-α, and IL-4-containing cultures were washed on day 14 and continued until day 17 in serum-free medium containing GM-CSF and IL-4, without or with TNF-α (20 ng/ml, standard conditions), IFN-a (1000 IU/ml), or both, IFN-α alone did not enhance DC maturation as compared with standard conditions. When both of TNF-α and IFN-α exist, optimal maturation was observed than either TNF-α or IFN-α alone. Thus, the enhancement of DC activation by IFN-α under serum-free conditions required the presence of TNF-α (Luft et al. 1998).
LL37 is highly expressed in the inflamed skin of psoriasis but is undetectable in inflamed skin of atopic dermatitis or in healthy skin (Lande et al. 2007). To determine whether extracellular self-RNA–LL37 complexes form in vivo, Staining skin sections with Ribogreen and DAPI revealed that numerous extracellular Ribogreen+/ DAPI- complexes in the dermal compartment of psoriatic skin lesions, but not in skin of atopic dermatitis or healthy skin (Ganguly et al. 2009). These tissue RNA complexes presented several features of self-RNA–LL37 complexes generated in vitro, including the size and bead-like branched structures resulting from the aggregation of smaller particles (Ganguly et al. 2009).
Skin sections of psoriatic tissues were stained with an anti-LL37 antibody and Ribogreen to determine whether the self-RNA complexes in the tissues contained LL37 and it was found that the majority of these complexes contained LL37 (Ganguly et al. 2009). Importantly, psoriatic skin also contained substantial numbers of particulate self-DNA–LL37 complexes.
Serial sections of lesional psoriatic skin were stained for RNA complexes and DC-LAMP, a lysosomal marker specific for mature mDCs to determine whether the presence of tissue self-RNA complexes is associated with the presence of activated DCs in psoriatic skin. Consistent with previous reports (Lowes et al. 2005), it was found that large clusters of DC-LAMP–positive mature mDCs (Ganguly et al. 2009). We also found tissue self-RNA–LL37 complexes within these clusters, and, occasionally, even inside the DCs as shown by the colocalization with endolysosomal compartments stained with DC-LAMP (Ganguly et al. 2009). The number of tissue self-RNA complexes significantly correlated with the numbers of DC-LAMP–positive mDCs in psoriatic skin (Ganguly et al. 2009). Together, these findings strongly support in vitro data that self-RNA complexes can activate mDCs and suggest that this pathway is operational in psoriasis.
When mRNA expression normalized to HARP for IL-23 subunits, such as p19 and p40 were quantified by RT-PCR in monocyte-derived DCs (moDCs) matured without and with etanercept, a dimeric human tumor necrosis factor recepter p75-Fc fusion protein made of 2 extra-cellular domains of the human 75kD TNFR linked by the constant Fc portion of human IgG1 (Haraoui and Bykerk. 2007), significant decrease in expression of IL-23 subunits p19 and p40 by etanercept were observed (Zaba et al. 2007). MoDCs cultured with etanercept decreased CD86 expression threefold and HLA-DR expression fivefold. In addition, moDCs cultured with etanercept were also an average of two to threefold less stimulatory than control DCs in a mixed leukocyte reaction. Gene array on control moDCs compared with those cultured with etanercept revealed that CD163, a macrophage scavenger receptor, was up-regulated 6.5-fold (Zaba et al. 2007).
In psoriatic dermis, mRNA expression normalized to HARP for multiple inflammatory products of Tip-DCs, including iNOS, TNF-α and IL23 p40 subunit, are reduced within 1–2 weeks after beginning etanercept, whereas the number of CD11c+ DCs in the tissue is minimally affected during this time, suggesting an initial blockade of cytokine production by these cells rather than cell reduction (Zaba et al. 2007). These facts suggest that TNF-α is an autocrine or paracrine inducer of IL-23 from Tip-DC (Zaba et al. 2007).
R848-treatment to moDCs, which were generated from monocytes isolated from buffy coats of healthy donors, resulted in concentration-dependent expression of IL-23. 2×105 moDCs/ml were plated in DC medium and stimulated with 0-5 µg/ml R848. After 24 h of TLR stimulation, supernatants were harvested and cytokine expression was measured by ELISA. In addition, the combination of NOD1 and NOD2 agonists with R848 stimulated high levels of IL-23 secretion (Schwarz et al. 2013).
qRT-PCR for moDCs stimulated with TLR agonists in the absence or presence of NOD1 and NOD2 ligands at 8 h and 24 h post induction revealed that synergistic cytokine expression observed in NOD1/NOD2- and R848-stimulated cells is largely mediated by enhanced transcriptional activity (Schwarz et al. 2013).
In time kinetic studies, moDCs were stimulated with R848 in the absence or presence of MDP and iE-DAP which are ligands of NOD1/2, for 30 min, 2 h, 8 h or 24 h and mRNA levels of IL-23 as well as the cumulative cytokine release were measured by qRT-PCR and sandwich-ELISA, respectively. At the mRNA level, synergistic effects of both NOD ligands with R848 are already detectable after 8 h of stimulation. In agreement with IL-23 mRNA expression, synergistic effects are detectable by ELISA after 8 h; nevertheless, these effects are even more pronounced after 24 h of stimulation (Schwarz et al. 2013).
These findings show that dose responses and temporality of MIE and KE1 seem to be in sequence.

Uncertainties and inconsistencies:
Although unpublished, it has been reported that human slanDCs (Tip-DCs) lack the DNA-binding structureTLR9 but can express the endosomal RNA-binding receptorsTLR8 (slanDCs andCD1c+ DCs) and TLR7 (slanDCs but not CD1c+ DCs; Hänsel et al, unpublished data, June 2010) (Hänsel et al. 2011). There are not any other reports which mentioned TLR7 expression in Tip-DCs, so whether or not TLR7 exists in human Tip-DCs is still unknown.
In addition, freshly isolated human pDCs have been reported to express TLR7 and TLR9, whereas CD11c+ human myeloid DCs (mDCs) express TLR1, TLR2, TLR3, TLR5, TLR6 and TLR8. In some studies, TLR7 expression was detected on both pDCs and mDCs, whereas others found TLR7 was exclusively expressed in pDCs. Therefore, it is still unknown that whether or not TLR7 exists in human mDCs, and how much it does contribute recognition of R848 or LL37-RNA in these cells (Iwasaki and Medzhitov. 2004).

Response-response relationship:
MIE:
Much experimental data is available that supports the stimulation of TLR7 in pDC induced by TLR7 agonist, which subsequently promote secretion of IFN-α in MyD88-dependent fashion. For example, HEK293 cells were transiently co-transfected with human TLR7 and NF-κB-luciferase reporter. After 48 hours, the cells were stimulated with various concentrations of resiquimod or imiquimod. Luciferase activity was measured 48h post-stimulation and the results are reported as fold-increase relative to medium control. As a result, dose-dependent increase in NF-κB-dependent luciferase activity in HEK293 transfected with hTLR7 was observed with increasing concentrations from 0.01 μM up to 10 μM of resiquimod, and 0.1 μM up to 15 μM of imiquimod. Maximal NF-κB activation with resiquimod is achieved with 10-30 μM, which yields an 18-fold increase in luciferase production. Maximal NF-κB activation with imiquimod requires 10-15 μM compound and induces a 5-6-fold increase in luciferase production (Gibson et al. 2002).
In addition, three populations of cells were evaluated for type I IFN production following imidazoquinoline stimulation: human PBMC, pDC-depleted PBMC, and pDC-enriched cells. Human PBMC produce IFN-α following imiquimod (0.3–30 μM) or resiquimod (0.03–30 μM) treatment. Peak levels of IFN-α were reached with imiquimod and resiquimod at 3 μM. PBMC, depleted of pDC, did not produce detectable levels of IFN-α in response to imiquimod or resiquimod treatment.
The imidazoquinoline-treated pDC-enriched cultures produced 2–20 times more IFN-α than similarly treated PBMC as measured over the entire dose range. Peak levels of Resiquimod- and imiquimod-induced IFN-α production were reached with 0.3 μM and 30 μM, respectively (Gibson et al. 2002).
In different experiments, pDCs were stimulated with LL37 premixed with total human RNA extracted from U937 cells to confirm that LL37 can interact with self-RNA and convert it into a trigger of IFN-α production. U937-derived self-RNA induced dose-dependent IFN-α production when mixed with LL37, but not when given alone or mixed with the scrambled peptide GL37 (Ganguly et al. 2009).
R848 (0.001-10 µg/mL) induced NF-κB activation in HEK293 cells transfected with human TLR8 in a dose-dependent manner (Jurk et al. 2002). In addition, the production of TNF-α and IL-6, and the maturation
of mDCs induced by self-RNA–LL37 complexes but not by the TLR4 agonist LPS was completely inhibited by bafilomycin in a dose-dependent manner, demonstrating that mDC activation by self-RNA–LL37 complexes involved endosomal TLR activation (Ganguly et al. 2009).
Dose-dependent DC maturation was observed with increasing concentrations from 10 IU/ml up to 1000 IU/ml of IFN-α2a or IFN-α8 added to cultures containing GM-CSF, IL-4, and TNF-α. Both of the IFNs had a similar capacity to up-regulate HLA-A, B, C, CD80, and CD86 and to down-regulate CD1a and CD11b expression on the cell population (Luft et al. 1998).
DC cultured in GM-CSF, TNF-α, and IL-4-containing medium until day 14, and type I IFNs were added daily between days 14 and 17. Proportions of positive cells for each markers were analyzed by FACS on day 17 (Luft et al. 1998).
When GM-CSF, TNF-α, and IL-4-containing cultures were washed on day 14 and continued until day 17 in serum-free medium containing GM-CSF and IL-4, without or with TNF-α (20 ng/ml, standard conditions), IFN-a (1000 IU/ml), or both, IFN-α alone did not enhance DC maturation as compared with standard conditions. When both of TNF-α and IFN-α exist, optimal maturation was observed than either TNF-α or IFN-α alone. Thus, the enhancement of DC activation by IFN-α under serum-free conditions required the presence of TNF-α (Luft et al. 1998).
In accordance with these findings, compared with stimulation with either supernatant of activated pDCs or self-RNA–LL37 alone, the combination of both significantly enhanced the activation of mDCs to secrete IL-6 and TNF-α and enhanced their differentiation into mature CD83+ DCs (Ganguly et al. 2009). This activity was completely blocked by antibodies against IFN-α, IFN-β and IFN-αβR (Ganguly et al. 2009). Thus, self-RNA–LL37 complexes can trigger mDC activation and maturation, and this process is enhanced by the concomitant activation of pDCs to produce IFN-α.
KE 1
R848-treatment to moDCs, which were generated from monocytes isolated from buffy coats of healthy donors, resulted in concentration-dependent expression of IL-23. 2×105 moDCs/ml were plated in DC medium and stimulated with 0-5 µg/ml R848. After 24 h of TLR stimulation, supernatants were harvested and cytokine expression was measured by ELISA. In addition, the combination of NOD1 and NOD2 agonists with R848 stimulated high levels of IL-23 secretion (Schwarz et al. 2013).
qRT-PCR for moDCs stimulated with TLR agonists in the absence or presence of NOD1 and NOD2 ligands at 8 h and 24 h post induction revealed that synergistic cytokine expression observed in NOD1/NOD2- and R848-stimulated cells is largely mediated by enhanced transcriptional activity (Schwarz et al. 2013).

Time scale:
Human PBMC, pDC-deficient PBMC, and pDC -enriched from human PBMC (pDC-enriched) were cultured with various concentrations of resiquimod or imiquimod. After 24 h in culture, cell-free supernatants were collected and IFN-α was analyzed by ELISA (Gibson et al. 2002).
Suspensions containing RNA-LL37 or supernatants of dying cells were added to pDC and mDC cultures. After overnight culture, supernatants of pDCs and mDCs were collected and IFN-α, TNF-α and IL-6 were measured by ELISA (Ganguly et al. 2009). pDCs and mDCs were also stained with fluorochrome-labeled anti-CD80, anti-CD86, and anti-CD83 antibodies and analyzed by flow cytometry. mDCs were also cultured with supernatants of pDCs stimulated for 24 h with self-DNF-LL37 (Ganguly et al. 2009).
In time kinetic studies, moDCs were stimulated with R848 in the absence or presence of MDP and iE-DAP which are ligands of NOD1/2, for 30 min, 2 h, 8 h or 24 h and mRNA levels of IL-23 as well as the cumulative cytokine release were measured by qRT-PCR and sandwich-ELISA, respectively. At the mRNA level, synergistic effects of both NOD ligands with R848 are already detectable after 8 h of stimulation. In agreement with IL-23 mRNA expression, synergistic effects are detectable by ELISA after 8 h; nevertheless, these effects are even more pronounced after 24 h of stimulation (Schwarz et al. 2013).

Taxonomic applicability:
Thirteen mammalian TLR members (10 in humans and 13 in mice) have been identified so far, of which TLR1, 2, 4, 5, and 6 are membrane bound and catalytic site for pathogenic structural components, whereas TLR3, 7, 8, and 9 expressed within the endosomal compartment
are dedicated to nucleic acids. TLRs 1–9 are conserved among humans and mice, yet TLR10 is present only in humans and TLR11 strictly restricted to rodents (Gupta et al. 2016).
Mouse TLR10 is not functional because of a retrovirus insertion, and TLR11, TLR12 and TLR13 have been lost from the human genome (Kawai and Akira. 2010).
In addition, alignment of amino acid residues between human toll-like receptor 7 (AAF60188.1) and murine toll-like receptor 7 (AGX25544.1) was 80.74% identification. Both proteins have 1049 amino acid residues.
Structural characterization was conducted with recombinant TLR7 from monkey (Macaca mulatta; 96.8% sequence identify with human TLR7) expressed in Drosophila S2 cells (Zhang et al. 2016).
Studies of DC subsets isolated from humans and mice have revealed that TLRs have distinct expression patterns. Freshly isolated human pDCs express TLR7 and TLR9, whereas CD11c+ human myeloid DCs (mDCs) express TLR1, TLR2, TLR3, TLR5, TLR6 and TLR8. In some studies, TLR7 expression was detected on both pDCs and mDCs, whereas others found TLR7 was exclusively expressed in pDCs (Iwasaki and Medzhitov. 2004).
In mice, all splenic DC subsets express TLRs 1, 2, 4, 6, 8 and 9. However, mouse pDCs do not express TLR3. Moreover, mouse CD8α+ DCs lack TLR5 and TLR7 expression and fail to respond to TLR7 agonists. In short, CD4+ DC, CD4CD8DN DC and pDC express TLR7 in mice (Iwasaki and Medzhitov. 2004).
Although unpublished, it has been reported that human slanDCs (Tip-DCs) lack the DNA-binding structureTLR9 but can express the endosomal RNA-binding receptorsTLR8 (slanDCs andCD1c+ DCs) and TLR7 (slanDCs but not CD1c+ DCs; Hänsel et al, unpublished data, June 2010) (Hänsel et al. 2011). There are not any other reports which mentioned TLR7 expression in Tip-DCs, so whether or not TLR7 exists in human Tip-DCs is still unknown.
IFN-α, but not TNF-α and IL-6 production by human pDCs after stimulation with self-RNA-LL37 complex was detected (Ganguly et al. 2009). However, in mice, IFN-α production from splenic pDCs was induced by IMQ treatment. The production of TNF-α and IL-23 was also induced by IMQ treatment. Although 4–8% of mPDCA-1- CD11c+ DCs were contaminated in prepared mPDCA-1+ pDC fraction, it was confirmed that splenic mPDCA-1- CD11c+ DCs enriched to approximately 80% purity could not produce TNF-α and IL-23 by IMQ stimulation. In Tlr7-/- splenic pDCs, these cytokines (IFN-α, TNF-α and IL-23) were not induced by IMQ treatment, although stimulation by CpG, a TLR9 ligand, resulted in induction of these cytokines at the same level as was produced by wild-type splenic pDCs. These data indicate that, in mice, IMQ application can induce the production via TLR7 of IFN-α, TNF-α and IL-23 from pDCs existing in the skin in vivo (Ueyama et al. 2014).
When BMDCs were generated by 10-day culture with GM-CSF and IL-4 and characterized their phenotypes, CD11c+ BMDCs showed MHC IIhigh, CD11bhigh, B220-, CD86high, Mac-3+, and had the ability to produce high levels of TNF-α and NO/iNOS in response to LPS stimulation, which represents a similar phenotype to Tip-DCs (Xu et al. 2007, Ueyama et al. 2014).
In these BMDCs which represents a similar phenotype to Tip-DCs, IMQ weakly but significantly induced the production of IL-23. In addition, although IFN-α had no effect alone, co-stimulation with IFN-α and IMQ resulted in marked induction of IL-23 production. However, using BMDCs derived from Tlr7-/- mice, these effects of IMQ and IFN-α was not observed, verifying that it is also mediated via TLR7 (Ueyama et al. 2014).
In mice, purified bone marrow dendritic cells (BMDCs) derived from wild-type mice stimulated with IFN-α showed increase in Tlr7 mRNA expression (Ueyama et al. 2014). In addition, TLR7 expression was also observed in the inflamed skin of IMQ-treated mice (Ueyama et al. 2014). These data suggest that the synergistic effect of IMQ and IFN-α on BMDCs was caused by induction of TLR7 expression by IFN-α (Ueyama et al. 2014).
Taken together, in mice, IFN-α produced by IMQ-primed pDCs may enhance the effects of IMQ to activate Tip-DC, resulting in the release of a large amount of IL-23 in IMQ-induced psoriasis-like skin lesion (Ueyama et al. 2014).

References:
- Akira, S., Uematsu, S. and Takeuchi, O. (2006). Pathogen recognition and innate immunity. Cell 124(4): 783-801.
- Barret, F.J., Meeker, T., Gregorio, J., Chan, J.H., Uematsu, S., Akira, S., Chang, B., Duramad, O. and Coffman, R.L. (2005). Nucleic acids of mammalian origin can act as endogenous ligands for Toll-like receptors and may promote systemic lupus erythematosus. Journal of experimental medicine, 202(8), 1131-1139.
- Blasius, A.L. and Beutler, B. (2010). Intracellular toll-like receptors. Immunity 32(3), 305-315.
- Chuang, T.H. and Ulevitch R.J. (2000). Cloning and characterization of a sub-family of human toll-like receptors: hTLR7, hTLR8 and hTLR9. European cytokine network 11(3), 372-378.
- Diaz, M.O., Bohlander, S. and Allen, G. (1993). Nomenclature of the human interferon genes. Journal of interferon research 13(3), 243-244.
- Diebold, S.S., Kaisho, T., Hemmi, H., Akira, S. and Reis e Sousa, C. (2004). Innate antiviral responses by means of TLR7-mediated recognition of single-stranded RNA. Science, 303(5663), 1529-1531.
- Ganguly, D., Chamilos, G., Lande, R., Gregorio, J., Meller, S., Facchinetti, V., Homey, B., Barrat, F.J., Zal, T. and Gilliet, M. (2009). Self-RNA-antimicrobial peptide complexes activate human dendritic cells through TLR7 and TLR8. Journal of experimental medicine 206(9), 1983-1994.
- Gibson, S.J., Lindh, J.M., Riter, T.R., Gleason, R.M., Rogers, L.M., Fuller, A.E., Oesterich, J.L., Gorden, K.B., Qiu, X., McKane, S.W., Noelle, R.J., Kedl, R.M., Fitzgerald-Bocarsly, P. Tomai, M.A. and Vasilakos, J.P. (2002). Plasmacytoid dendritic cells produce cytokines and mature in response to the TLR7 agonists, imiquimod and resiquimod. Cellular immunology 218(1-2), 74-86.
- Gilliet, M., Cao, W. and Liu, Y.J. (2008). Plasmacytoid dendritic cells: sensing nucleic acids in viral infection and autoimmune diseases. Nature reviews immunology 8(8), 594-606.
- Gupta, C.L., Akhtar, S., Sayyed, U., Pathak, N. and Bajpai P. (2016). In silico analysis of human toll-like receptor 7 ligand binding domain. Biotechnology and applied biochemistry 63(3), 441-450.
- Hänsel, A., Günther, C., Ingwersen, J., Starke, J., Schmitz, M., Bechmann, M., Meurer, M., Rieber, E.P. and Schäkel, K. (2011). Human slan (6-sulfoLacNAc) dendritic cells are inflammatory dermal dendritic cells in psoriasis and drive strong TH17/TH1 T-cell responses. Journal of allergy and clinical immunology 127(3), 787-794.
- Haraoui, B. and Bykerk, V. (2007). Etanercept in the treatment of rheumatoid arthritis. Therapeutics and clinical risk management 3(1), 99-105.
- Heil, F., Hemmi, H., Hochrein, H., Ampenberger, F., Kirschning, C., Akira, S., Lipford, G., Wagner, H. and Bauer, S. (2004). Species-specific recognition of single-stranded RNA via toll-like receptor 7 and 8. Science, 303(5663), 1526-1529.
- Iwasaki, A. and Medzhitov, R. (2004). Toll-like receptor control of the adaptive immune responses. Nature immunology 5(10), 987-995.
- Jurk, M., Heil, F., Vollmer, J., Schetter, C., Krieg, AM., Wagner, H., Lipford, G. and Bauer, S. (2002). Human TLR7 and TLR8 independently confer responsiveness to the antiviral compound R848. Nature immunology 3(6), 499.
- Kawai, T. and Akira, S. (2008). Toll-like receptor and RIG-I-like receptor signaling. Annals of the New York academy of sciences 1143, 1-20.
- Kawai, T. and Akira, S. (2010). The role of pattern-recognition receptors in innate immunity:update on toll-like receptors. Nature immunology 11(5), 373-384.
- Kawai, T. and Akira, S. (2011). Toll-like receptors and their crosstalk with other innate receptors in infection and immunity. Immunity 34(5), 637-650.
- Lai, C.Y., Su, Y.W., Lin, K.I., Hsu, L.C. and Chuang, T.H. (2017). Natural modulators of endosomal toll-like receptor-mediated psoriatic skin inflammation. Journal of immunology research 7807313, 15 pages.
- Lande, R., Gregorio, J., Facchinetti, V., Chatterjee, B., Wang, Y.H., Homey, B., Cao, W., Wang, Y.H., Su, B., Nestle, F.O., Zal, T., Mellman, I., Schrӧder, J.M., Liu, Y.J. and Gilliet, M. (2007). Plasmacytoid dendritic cells sense self-DNA coupled with antimicrobial peptide. Nature 449(7162), 564-569.
- Lee, E., Trepicchio, W.L., Oestreicher, J.L., Pittman, D., Wang, F., Chamian, F., Dhodapkar, M. and Krueger, J.G. (2004). Increased expression of interleukin 23 p19 and p40 in lesional skin of patients with psoriasis vulgaris. Journal of experimental medicine 199(1), 125-130.
- Li, S.F., Gong, M.J., Zhao, F.R., Shao, J.J., Xie, Y.L., Zhang, Y.G. and Chang, H.Y. (2018). Type I interferons: Distinct biological activities and current applications for viral infection. Cell physiology and biochemistry 51(5), 2377-2396.
- Lowes, M.A., Chamian, F., Abello, M.V., Fuentes-Duculan, J., Lin, S.L., Nussbaum, R., Novitskaya, I., Carbonaro, H., Cardinale, I., Kikuchi, T., Gilleaudeau, P., Sullivan-Whalen, M., Wittkowski, K.M., Papp, K., Garovoy, M., Dummer, W., Steinman, R.M. and Krueger, J.G. (2005). Increase in TNF-alpha and inducible nitric oxide synthase-expressing dendritic cells in psoriasis and reduction with efalizumab (anti-CD11a). Proceedings of the national academy of sciences of the United States of America 102(52), 19057-19062.
- Luft, T., Pang, K.C. Thomas, E., Hertzog, P., Hart, D.N., Trapani, J. and Cebon, J. (1998). Type I IFNs enhance the terminal differentiation of dendritic cells. Journal of immunology 161(4), 1947-1953.
- Reizis, B., Bunin, A., Ghosh, H.S., Lewis, K.L. and Sisirak, V. (2011). Plasmacytoid dendritic cells: recent progress and open questions. Annual reviews of immunology 29, 163-183.
- Schwarz, H., Posselt, G., Wurm, P., Ulbing, M., Duschl, A. and Horejs-Hoeck, J. (2013). TLR8 and NOD signaling synergistically induce the production of IL-1β and IL-23 in monocyte-derived DCs and enhance the expression of the feedback inhibitor SOCS2. Immunobiology 218(4), 533-42.
- Tanji, H., Ohto, U., Shibata, T., Miyake, K. and Shimizu, T. (2013). Structural reorganization of the toll-like receptor 8 dimer induced by agonistic ligands. Science 339(6126), 1426-1429.
- Tanji, H., Ohto, U., Shibata, T., Taoka, M., Yamauchi, Y., Isobe, T., Miyake, K. and Shimizu, T. (2015). Toll-like receptor 8 senses degradation products of single-stranded RNA. Nature structural and molecular biology 22(2), 109-115.
- Xu, Y., Zhan, Y., Lew, A.M., Naik, S.H. and Kershaw, M.H. (2007). Differential development of murine dendritic cells by GM-CSF versus Flt3 ligand has implications for inflammation and trafficking. Journal of immunology 179(11), 7577-7584.
- Zaba, L.C., Cardinale, I., Gilleaudeau, P., Sullivan-Whalen, M., Suárez-Fariñas, M., Fuentes-Duculan, J., Novitskaya, I., Khatcherian, A., Bluth, M.J., Lowes, M.A. and Krueger, J.G. (2007). Amelioration of epidermal hyperplasia by TNF inhibition is associated with reduced Th17 responses. Journal of experimental medicine 204(13), 3183-3194.
- Zaba, L.C., Krueger, J.G. and Lowes, M.A. (2009). Resident and “inflammatory” dendritic cells in human skin. Journal of investigative dermatology 129(2), 302-308.
- Zhang, Z., Ohto, U., Shibata, T., Krayukhina, E., Taoka, M., Yamauchi, Y., Tanji, H., Isobe, T., Uchiyama, S., Miyake, K. and Shimizu, T. (2016). Structural analysis reveals that toll-like receptor 7 is a dual receptor for guanosine and single-stranded RNA. Immunity 45(4), 737-748.
- Zhou, H., Chen, S., Wang, M. and Cheng, A (2014). Interferons and their receptors in birds: a comparison of gene structure, phylogenetic analysis, and cross modulation. International journal of molecular sciences 15(11), 21045-21068.